Possible Homo sapiens genes, matched automatically to the figure's text: TNFAIP3, FAP, ITGBL1, CCL1, CCR8

Caption: Roles of fibroblasts of metastatic organ in PMN formation. Tumor-derived EVs harboring LncRNAs are capable of enhancing the proliferation and activation of lung fibroblasts and generate an inflammatory microenvironment. The exosomes derived from tumors result in the activation of lung fibroblasts via the CCL1/CCR8 signaling axis to improve the proliferation of Treg cells and elevate immunosuppression. p38α signaling pathway in the lung fibroblasts is activated to augment the expression level of FAP and promote the recruitment of neutrophils and accelerate matrix remodeling for ease of PMN formation. Furthermore, IL-1β derived from neutrophils is able to boost the release of PGE2 by Ptgs2hi lung fibroblast subset to trigger dysfunction of DCs and immunosuppression of monocytes. In the process of PMN in the liver, ITGBL1-rich EVs contribute to the activation of NF-κB signaling pathway of liver fibroblasts, which further augments the expression and secretion of IL-6 and IL-8 as well as propels the formation of inflammatory PMN. The EVs harboring NID1 drive PMN formation by elevating the expression level of TNFR1 in the liver fibroblasts
Paper: Fibroblasts: invigorated targets in pre-metastatic niche formation. Hongkuan Han, et al. Int J Biol Sci. 2024;20(3). PMC10845297, F3
Pathway figure: Fibroblasts of metastatic organ in PMN formation
